# NBPF
Organism: Homo sapiens
Source: UniProt family, family

Members (16):
NBPF1, NBPF10, NBPF11, NBPF12, NBPF14, NBPF15, NBPF19, NBPF20, NBPF26, NBPF3, NBPF4, NBPF5P, NBPF6, NBPF7P, NBPF8, NBPF9